# Carboxypeptidase A1 (pancreatic)
Class: enzyme
Family: M14: Carboxypeptidase A
Genes: human CPA1; mouse Cpa1; rat Cpa1

Ligands:
- S-BMPA (inhibitor, inhibition; pKi 8.1; bovine)
- compound 1b [PMID: 18078750] (inhibitor, inhibition; pKi 6.5; human; PMID 18078750)